Organism: Mus musculus
Source: PhosphoSitePlus kinase-substrate dataset
Notation: residue and position, then seven residues on each side, with modifiable residues in lower case

Substrates (3):
- Htt (huntingtin): S120 LCSNDAEsDVRMVAD (in vivo and in vitro)
- Stat3 (signal transducer and activator of transcription 3): S727 NtIDLPMsPRTLDSL (in vivo and in vitro, human kinase)
- Yap1 (yes-associated protein 1): S113 QHVRAHssPAsLQLG (in vivo, human kinase)

Kinase: Nlk (nemo like kinase)
